ammonia oxidation III

Organisms with evidence: Methylococcus capsulatus str. Bath, Nitrosomonas europaea
Source: MetaCyc

Identifier: PWY-2242
Pathway class: Ammonia Oxidation
Expected taxonomic range: Pseudomonadota
Key reactions: pyruvic oxime dioxygenase

Reactions in order:
1. a reduced unknown electron carrier + ammonia + oxygen => H2O + hydroxylamine + an oxidized unknown electron carrier (EC 1.14.99.39; AMONITRO-RXN)
   enzyme: ammonia monooxygenase, gene not recorded (protein ammonia monooxygenase α subunit + ammonia monooxygenase β subunit); activated by Cu2+ (allosteric); inhibited by allylthiourea, diethyldithiocarbamate
   enzyme: ammonia monooxygenase [Methylococcus capsulatus], encoded by pmoC (P97047) + pmoB (MCA1796) + pmoA (MCA1797)
   enzyme: ammonia monooxygenase [Nitrosomonas europaea], encoded by amoC2 (Q82T63) + amoB2 (NE0943) + amoA2 (NE0944); cofactors: Zn2+, Cu2+, Fe2+; inhibited by nitrapyrin, hydrogen cyanide (competitive), acetylene (competitive), allylthiourea, carbon disulfide, xanthate
2. pyruvate + hydroxylamine => pyruvic oxime + H2O (RXN-3482; spontaneous)
3. pyruvic oxime + oxygen => H+ + pyruvate + nitrite (RXN-3483)
   enzyme: pyruvic oxime dioxygenase, gene not recorded; activated by Fe2+ (allosteric), Mg2+ (allosteric), L-ascorbate, hydroxylamine, Ca2+ (allosteric); inhibited by o-phenanthroline, EDTA, EDDHA, Mn2+

Genes (6): pmoC, pmoB, pmoA, amoC2, amoB2, amoA2
